ethylparaoxon
Caenorhabditis elegans, Comparative Toxicogenomics Database, MeSH C121104

Ethylparaoxon results in decreased activity of protein:
- ACHE (PMID 33176172)

Interactions in context:
- Obidoxime Chloride inhibits the reaction [ethylparaoxon results in decreased activity of ACHE protein] (PMID 33176172)

Effects on cell and tissue processes:
- ethylparaoxon results in decreased pharyngeal pumping, in Pharynx (PMID 33176172)
- Obidoxime Chloride inhibits the reaction [ethylparaoxon results in decreased pharyngeal pumping], in Pharynx (PMID 33176172)
- pralidoxime inhibits the reaction [ethylparaoxon results in decreased pharyngeal pumping], in Pharynx (PMID 33176172)
